SNORC (Homo sapiens): relations recorded in Comparative Toxicogenomics Database

SNORC is affected by Resveratrol [PMID 23557933]; aflatoxin B1 [PMID 27153756]; aristolochic acid A [PMID 33212167]; benzo[a]pyrene [PMID 20106945, 27901495]; bisphenol A [PMID 31601247]; bisphenol F [PMID 31601247]; butanal [PMID 26079696]; cyclosporin A [PMID 27989131]; dicrotophos [PMID 28302478]; fulvestrant [PMID 31601247]; niclosamide [PMID 36318118]; paracetamol [PMID 22230336]; quercetin [PMID 21632981]; temozolomide [PMID 31758290]; testosterone [PMID 33359661]; urethane [PMID 28818685]; valproic acid [PMID 29154799].